iND750: genome-scale metabolic model of Saccharomyces cerevisiae S288C
A model in the BiGG Models knowledgebase.

The model has 1266 reactions, 1059 metabolites and 750 genes. Metabolites by compartment: cytosol 575, mitochondria 216, extracellular space 116, peroxisome/glyoxysome 78, nucleus 34, golgi apparatus 16, endoplasmic reticulum 14, vacuole 10.

Subsystems (reactions, genes):
- Extracellular exchange: 116, 0
- Transport, Extracellular: 113, 82
- Transport, Mitochondrial: 101, 15
- Nucleotide Salvage Pathway: 76, 24
- Fatty Acid  Biosynthesis: 63, 21
- Tyrosine, Tryptophan, and Phenylalanine Metabolism: 55, 35
- Purine and Pyrimidine Biosynthesis: 52, 46
- Transport, Peroxisomal: 39, 4
- Arginine and Proline Metabolism: 38, 30
- Sphingolipid Metabolism: 37, 14
- Fatty Acid Degradation: 35, 3
- Phospholipid Biosynthesis: 35, 28
- Sterol Biosynthesis: 29, 21
- Folate Metabolism: 29, 21
- Valine, Leucine, and Isoleucine Metabolism: 24, 15
- Transport, Nuclear: 23, 0
- Glycolysis/Gluconeogenesis: 22, 28
- Glycine and Serine Metabolism: 20, 20
- NAD Biosynthesis: 19, 9
- Alternate Carbon Metabolism: 18, 23
- Threonine and Lysine Metabolism: 18, 15
- Oxidative Phosphorylation: 18, 72
- Pantothenate and CoA Biosynthesis: 16, 9
- Histidine Metabolism: 16, 17
- Methionine Metabolism: 16, 14
- Alanine and Aspartate Metabolism: 15, 16
- Glutamate metabolism: 14, 15
- Other Amino Acid Metabolism: 14, 14
- Thiamine Metabolism: 14, 6
- Citric Acid Cycle: 13, 22
- Galactose metabolism: 13, 12
- Pentose Phosphate Pathway: 13, 16
- Riboflavin Metabolism: 12, 7
- Transport, Endoplasmic Reticular: 10, 0
- Quinone Biosynthesis: 10, 17
- Pyruvate Metabolism: 9, 13
- Cysteine Metabolism: 9, 9
- Anaplerotic reactions: 9, 9
- Pyridoxine Metabolism: 9, 2
- Porphyrin and Chlorophyll Metabolism: 9, 9
- Glycerolipid Metabolism: 9, 10
- Glutamine Metabolism: 7, 9
- Transport, Vacuolar: 7, 0
- Glycoprotein Metabolism: 7, 16
- Fructose and Mannose Metabolism: 6, 6
- Asparagine metabolism: 4, 7
- Transport, Golgi Apparatus: 4, 0
- Arabinose Metabolism: 3, 2
- Nitrogen Metabolism: 3, 3
- Reactions with no subsystem: 3, 0
- Xylose Metabolism: 3, 3
- Biomass and maintenance functions: 2, 0
- Starch and Sucrose Metabolism: 2, 4
- Methane Metabolism: 2, 4
- Mannitol Metabolism: 1, 0
- Aminosugar Metabolism: 1, 2
- Glucosamine Metabolism: 1, 0

Biomass reaction Biomass SC4 bal: 1.1348 1 3 beta D Glucan + 0.4588 L-Alanine + 0.046 AMP + 0.1607 L-Arginine + 0.1017 L-Asparagine + 0.2975 L-Aspartate + 59.276 ATP + 0.0447 CMP + 0.0066 L-Cysteine + 0.0036 DAMP + 0.0024 DCMP + 0.0024 DGMP + 0.0036 DTMP + 0.0007 Ergosterol + 0.1054 L-Glutamine + 0.3018 L-Glutamate + 0.2904 Glycine + 0.5185 Glycogen + 0.046 GMP + 59.276 H2O + 0.0663 L-Histidine + 0.1927 L-Isoleucine + 0.2964 L-Leucine + 0.2862 L-Lysine + 0.8079 Mannan + 0.0507 L-Methionine + 6e-06 Phosphatidate yeast specific + 6e-05 Phosphatidylcholine yeast specific + 4.5e-05 Phosphatidylethanolamine yeast specific + 0.1339 L-Phenylalanine + 0.1647 L-Proline + 1.7e-05 Phosphatidylserine yeast specific + 5.3e-05 Phosphatidyl 1D myo inositol yeast specific + 0.1854 L-Serine + 0.02 Sulfate + 0.1914 L-Threonine + 0.0234 Trehalose + 6.6e-05 Triglyceride yeast specific + 0.0284 L-Tryptophan + 0.102 L-Tyrosine + 0.0599 UMP + 0.2646 L-Valine + 0.0015 Zymosterol => 59.276 ADP + 58.7162 H+ + 59.305 Phosphate